Automatic matches of the figure's words to Homo sapiens gene names (unchecked): ME1, PCDHB16, DESI1, SLC35G1, CASR, CXADR, PRKAR1A, SPG7, NR1I3, TRIM13, CXADRP1

Caption: A comprehensive summary of the core roles of poly(ADP-ribosyl)ation (PARylation) and its crosstalk with other post-translational modifications (PTMs) in ovarian cancer. The diagram encapsulates four key dimensions: (1) the central function of PARylation (mediated by PARP1/2) in regulating DNA repair, immune evasion (e.g., CGAS/STING pathway suppression, PD-L1 upregulation), and tumor progression; (2) the interplay between PARylation and other PTMs (ubiquitination, phosphorylation, methylation, glycosylation, etc.) that orchestrates signaling networks driving malignant phenotypes; (3) PARylation-associated resistance mechanisms (e.g., EHMT1/2-mediated histone methylation, SPINDOC-enhanced PARylation, restored homologous recombination) limiting the efficacy of PARP inhibitors and platinum-based chemotherapy; (4) current and emerging therapeutic strategies targeting these pathways, including PARP inhibitors (olaparib/niraparib/ruc parib), combination regimens (PARP+ATR/CHK1/WE E1 inhibitors, immune checkpoint blockade), and novel modalities (nanoparticle delivery, PROTACS, ferroptosis induction). This overview highlights the multifaceted role of PARylation as a central orchestrator of ovarian cancer pathogenesis and provides a framework for understanding PTM-targeted therapeutic development
Paper: PARylation-centric crosstalk: orchestrating immune evasion and multidrug resistance in ovarian cancer. Lin Hou, et al. Front Immunol. 2026 May 01;17(NA). PMC13176232, F0
Pathway figure: Comprehensive summary of the core roles of poly(ADP-ribosyl)ation (PARylation) and its crosstalk with other post-translational modifications (PTMs) in ovarian cancer
